eRF3 GTPase drives eRF1 peptide release; Rli1 stimulates release and recycling (S. cerevisiae)
GO-CAM causal activity model. Organism: Saccharomyces cerevisiae S288C.

Steps, upstream to downstream:
1. GTPase activity, enabled by SUP35 [PMID 15314182]
   occurs in: cytosolic ribosome [PMID 15314182]
   part of: translational termination [PMID 15314182]
   directly positively regulates (+) step 3 (SUP45 translation release factor activity, codon specific) [PMID 22143755, PMID 34413231]
   is causally upstream of, positive effect (+) step 4 (RLI1 ATP hydrolysis activity) [PMID 22143755]

2. translation termination factor activity, enabled by RLI1 [PMID 22143755]
   occurs in: cytosolic ribosome [PMID 22143755]
   part of: translational termination [PMID 22143755]
   directly positively regulates (+) step 3 (SUP45 translation release factor activity, codon specific) [PMID 22143755]

3. translation release factor activity, codon specific, enabled by SUP45 [PMID 22143755]
   occurs in: cytosolic ribosome [PMID 22143755]
   part of: translational termination [PMID 20947765]
   is causally upstream of, positive effect (+) step 4 (RLI1 ATP hydrolysis activity) [PMID 22143755]

4. ATP hydrolysis activity, enabled by RLI1 [PMID 22143755]
   occurs in: cytosolic ribosome [PMID 22143755]
   part of: ribosome disassembly [PMID 22143755]

Gene products: RLI1, SUP35, SUP45